cadmium nitrate
Rattus norvegicus, Comparative Toxicogenomics Database, MeSH C035196

Cadmium nitrate results in decreased activity of protein:
- G6pd (PMID 28557068)

Interactions in context:
- alpha-Tocopherol inhibits the reaction [[cadmium nitrate results in increased abundance of Cadmium] which results in increased expression of BAX mRNA] (PMID 31620823)
- [cadmium nitrate results in increased abundance of Cadmium] which results in increased expression of BAX mRNA (PMID 28413886, 31620823)
- [alpha-Tocopherol co-treated with [cadmium nitrate results in increased abundance of Cadmium]] results in increased expression of BCL2 mRNA (PMID 31620823)
- [cadmium nitrate results in increased abundance of Cadmium] which results in decreased expression of BCL2 mRNA (PMID 28413886)
- alpha-Tocopherol inhibits the reaction [[cadmium nitrate results in increased abundance of Cadmium] which results in increased expression of CASP9 mRNA] (PMID 31620823)
- [cadmium nitrate results in increased abundance of Cadmium] which results in increased expression of CASP9 mRNA (PMID 31620823)
- alpha-Tocopherol inhibits the reaction [[cadmium nitrate results in increased abundance of Cadmium] which results in decreased expression of MFN1 mRNA] (PMID 31620823)
- [cadmium nitrate results in increased abundance of Cadmium] which results in decreased expression of MFN1 mRNA (PMID 31620823)
- alpha-Tocopherol inhibits the reaction [[cadmium nitrate results in increased abundance of Cadmium] which results in decreased expression of MFN2 mRNA] (PMID 31620823)
- [cadmium nitrate results in increased abundance of Cadmium] which results in decreased expression of MFN2 mRNA (PMID 31620823)

Effects on cell and tissue processes:
- [cadmium nitrate results in increased abundance of Cadmium] which results in increased cysteine-type endopeptidase activity, in Hippocampus (PMID 28413886)
- [cadmium nitrate results in increased abundance of Cadmium] which results in increased cysteine-type endopeptidase activity, in Cerebral Cortex (PMID 28413886)
- [cadmium nitrate results in increased abundance of Cadmium] which results in increased cysteine-type peptidase activity, in Testis (PMID 31620823)
